Decrease, androgen receptor activation leads to anogenital distance (AGD), decreased (part 1 of 2)
Key event relationship 2820, AOP-Wiki
Upstream event: Decrease, androgen receptor activation
Downstream event: anogenital distance (AGD), decreased

Taxa (evidence): human, mouse, rat (high)
Life stages: Fetal to Parturition (high)
Sex: Male (high)

Part of:
- 5α-reductase inhibition leading to short anogenital distance (AGD) in male (mammalian) offspring (AOP 305)
- Androgen receptor (AR) antagonism leading to short anogenital distance (AGD) in male (mammalian) offspring (AOP 306)
- Decreased testosterone synthesis leading to short anogenital distance (AGD) in male (mammalian) offspring (AOP 307)

Description:
This KER refers to a decrease in androgen receptor (AR) activation during fetal development leading to decreased anogenital distance (AGD) in male offspring.
It should be noted that the upstream Key Event (KE) ‘decrease, androgen receptor activation’ (KE-1614 in AOP Wiki) specifically focuses on decreased activation of the androgen receptor in vivo, while most methods that can be used to measure AR activity are carried out in vitro. Indirect information about this KE may for example be provided from assays showing in vitro AR antagonism, decreased in vitro or in vivo testosterone production/levels or decreased in vitro or in vivo dihydrotestosterone (DHT) production/levels.

Evidence collection:
A systematic weight of evidence approach was applied to collect, evaluate, extract and integrate evidence from in vivo and epidemiological studies (figure 1: 35df91uv8l_Figure_1.pdf)
Literature search
Search terms and search strings were developed for PubMed and Web of Science based on the review question “Does decreased androgen receptor activity (including reduced androgen levels and androgen receptor antagonism) during fetal development lead to reduced anogenital distance in mammals?”.
PubMed:
("androgen receptor*" OR "testosterone receptor*" OR "receptors, androgen"[MeSH Terms] OR "androgen*" OR "testosterone*" OR "dihydrotestosterone*" OR "androgens"[MeSH Terms] OR "androgen antagonists"[MeSH Terms]) AND ("anogenital distance*" OR "AGD")
Web of Science:
TS=(("androgen receptor*" OR "testosterone receptor*" OR "androgen*" OR "testosterone*" OR "dihydrotestosterone*") AND ("anogenital distance*" OR "AGD"))
Literature searches in PubMed and Web of Science were performed on February 9, 2023. The obtained publications were imported to RAYYAN software (https://www.rayyan.ai) and duplicates were removed resulting in 826 publications (Figure 1).
The following inclusion and exclusion criteria were used for screening the titles and abstracts in RAYYAN.
Inclusion criteria:
· primary literature on
o exposure to androgenic or antiandrogenic compounds and AGD as an outcome in in vivo studies in mammals or in epidemiological studies
o measurement of androgen levels, AR activity or other androgen biomarkers and AGD in in vivo studies in mammals or in epidemiological studies
o in vitro and in vivo mechanistic studies on AGD
· reviews on AGD
Exclusion criteria:
· not in English
· abstracts and other non-full text publications
Study quality assessment and data extraction for in vivo and epidemiological studies on anogenital distance
In order to cover decreased AR activation resulting from both AR antagonism, decreased testosterone production/levels, and decreased dihydrotestosterone (DHT) production/levels, information on model substances acting through these different pathways was included. Thus, full-text publications on in vivo studies of effects on nipple/areola retention in mammals after prenatal exposure to DEHP, DBP, finasteride, flutamide, procymidone, or vinclozolin were analyzed. Data from the publications were extracted into an Excel template. Studies were divided into different datasets if different exposure windows or time points for observation of NR were used. The reliability of the datasets was assessed using the SciRAP tool (http://www.scirap.org). In addition to the guidance for evaluation of each methodological quality criterion available in the SciRAP tool, specific considerations were developed and applied in this case and are listed in Table 1 in Appendix 1: 8dh20j155i_FINAL_Appendix_KER2820_For_Wiki.pdf
For each dataset, the SciRAP scores were translated into reliability categories using the principles laid out in Table 1.
Table 1. Principles for translation of SciRAP scores to reliability categories.
Reliability Category | Principles
1.Reliable without restriction | SciRAP methodological quality Score > 80 and all key criteria* are “Fulfilled” and there are no deficiencies in the non-key criteria that might affect study reliability.
2. Reliable with restriction | SciRAP methodological quality Score > 65 and one or several of the key criteria are “Partially Fulfilled” or there are minor deficiencies in the non-key criteria that might affect study reliability.
3. Not reliable | SciRAP methodological quality Score < 65 or one or several of the key criteria are “Not Fulfilled” or there are major deficiencies in the non-key criteria that affect reliability.
4. Not assignable | Two or more of the key criteria are “Not Determined”
*Key criteria are criteria judged as specifically critical for reliability of the data in a certain case and are determined a priori. The following three key criteria were used for in vivo studies: A concurrent negative control group was included, the timing and duration of administration were appropriate for investigating the included endpoints, a sufficient number of animals per dose group were subjected to separate tests/data collection/measurements to generate reliable and valid results. The following five key criteria were used for epidemiological studies: The sample size was appropriate for the statistical analysis and study design, reliable and sensitive methods were used for measuring the exposure (direct and indirect assessment methods), reliable and sensitive methods were used for investigating the selected biomarker and/or outcome, important confounders were identified and statistical analyses were adjusted for those confounders, appropriate data processing and statistical methods were used.
The level of confidence in the overall data for each substance was categorized using the principles laid out in table 2.
Table 2. Principles for categorization.
Level of confidence | Principles for Categorization**
Strong | · Effects were observed in one or more datasets judged as reliable without restriction or reliable with restriction; there are no conflicting results from datasets judged as reliable with or without restriction. OR · Effects were observed in one or more datasets judged as reliable without restriction or reliable with restriction but conflicting results, i.e. no or opposite effects were observed in other datasets judged as reliable with or without restriction. However, conflicts of results could be explained by differences in study design, for example different exposure periods, doses or animal species or cell models.
Moderate | · Effects were observed in one or more datasets judged as reliable without restriction or reliable with restriction but conflicting results, i.e., no or opposite effects were observed in other datasets judged as reliable with or without restriction. Conflicts of results could not be explained by differences in study design, for example different exposure periods, doses or animal species or cell models. Effects were observed in at least half of the datasets.
Weak | · Effects were observed in one or more datasets judged as reliable without restriction or reliable with restriction but conflicting results, i.e., no or opposite effects were observed in other datasets judged as reliable with or without restriction. Conflicts of results could not be explained by differences in study design, for example different exposure periods, doses or animal species or cell models. Effects were observed in fewer than half of the datasets. OR · Effects were only observed in one or more datasets judged as not reliable or not assignable.
No effect | · No effects were observed in any of the datasets reviewed.
**Conflicting results from datasets judged as not reliable did not impact the categorization.
Identification of studies on mechanistic understanding of substances causing reduced anogenital distance
Relevant studies describing mechanisms for the substances flutamide, procymidone, vinclozolin, finasteride and DEHP were identified from 1) the reference lists in the included publications on in vivo studies of model substances, 2) mechanistic studies from the literature search, 3) review articles from the literature search, and 4) an additional search in PubMed for review papers on the pharmaceuticals finasteride and flutamide.

Biological plausibility:
The biological plausibility for this KER is judged to be high based on the following:
- Sexual differentiation happens in fetal life. The testes are developed and start to produce testosterone that is converted in other tissues by the enzyme 5-alpha-reductase to the more potent androgen dihydrotestosterone (DHT). Both hormones bind and activate the nuclear receptor and transcription factor AR that in turn drives masculinization of the male fetus (Welsh et al., 2014; Schwartz et. al, 2019).
- Fetal masculinization depends on activation of androgen signaling during a critical time window, the masculinization programming window (MPW), from gestational day (GD) 15.5-18.5 in rats, 14.5-16.5 in mice and presumably gestation weeks (GWs) 8-14 in humans (Welsh et al., 2008; Amato et al., 2022). The onset of AR expression in the tissues of the reproductive tract follows the timing of the MPW (Welsh et al., 2008).
- The fetal masculinization process involves a range of tissues and organs, including the perineum. Perineum length can be measured as the AGD, which is the distance between the anus and the genitalia. The AGD is approximately twice as long in male as in female newborn rodents and humans (Schwartz et al., 2019).
- Male AR knockout mice present with shorter AGD than wildtype males, so short that it is indistinguishable from wildtype female littermates (Notini et al., 2005; Yeh et al., 2002, Sato et al., 2004).
- In human males, mutations decreasing AR activity also lead to feminization. One example is the androgen insensitivity syndrome (AIS), where mutations in the AR lead to an impaired or abolished response to androgens, and thereby some degree of feminization of XY individuals and even XY sex reversal in individuals with complete AIS (CAIS) (Thankamony et al., 2016; Hughes et al., 2012; Crouch et al., 2011). XY individuals with CAIS present as women with internally placed testes. A study showed that the clitoral to urethral distance in these individuals was similar to a control group of women, but it is not clear whether this measurement can work as a proxy for measuring the AGD (Thankamony et al 2016, Crouch 2011). Unfortunately, it seems the AGD has not at present been measured in CAIS individuals. Another example is human males lacking 5-alpha-reductase, also presenting female-like genitalia (Batista & Mendonca, 2022).
- The detailed mechanism by which androgens regulate the AGD is not known but it is hypothesized that the AGD is influenced by the size of the levator-ani and bulbocavernosus (LABC) muscle complex in the perineum. The growth of this complex is stimulated by AR activation, it is sexually dimorphic and larger in males than in females and (Schwartz et al., 2019). AR is required for the development of the LABC complex as demonstrated by AR general and muscle specific knockout mice. AR is expressed in non-myocytic cells in the LABC complex, starting at E15.5 in mice, and knockout of AR in these cells results in defects in the muscle formation (Ipulan et al., 2016;). Differential gene expression profiles in the perineum of male and female rats as well as in antiandrogen-exposed male rats have been identified providing further mechanistic understanding (Schwartz et al, 2019; Draskau et al, 2022).

Empirical evidence:
Animal in vivo data
The empirical support from studies in animals for this KER is overall judged as high.
It should be noted that the KE decreased androgen receptor activation (KE-1614 in AOP Wiki) specifically focuses on decreased activation of the androgen receptor in vivo, with no methods currently available to measure this. Examples of assays that provide indirect information about KE-1614 are described in upstream MIE/KEs.
The empirical evidence for this KER from animal studies in vivo is based on studies using five different substances that result in decreased AR activation by different mechanisms. Flutamide, procymidone and vinclozolin bind to the AR and inhibit the receptor activity and thereby act as AR antagonists, see MIE26. Finasteride inhibits the 5-alpha-reductase enzyme that converts testosterone to DHT, see MIE1617. DEHP exposure during prenatal development in rats results in reduced fetal testosterone levels, see KE1690. (MIE26, MIE1617 and KE1690 can be found in AOP Wiki).
The evidence for the upstream KE is mainly based on data from in vitro assays (AR antagonism or 5-alpha-reductase inhibition in vitro) whereas the evidence for the downstream KE is based on in vivo studies, and there is generally not evidence for both KEs from the same study. However, decreased testosterone levels can be measured in vivo, and Borch et al., 2004 measured the effect of developmental DEHP exposure on both testosterone levels and AGD (see section about “Dose concordance”).
The empirical animal evidence for the five substances is summarized in table 3.
Table 3. Summary of empirical evidence for decreased androgen receptor activation, leading to decreased male AGD. References for the studies supporting the empirical evidence are found in section “Evidence for decreased AR activation (KE1614) by flutamide, procymidone, and vinclozolin, finasteride and DEHP” and in table 2.
Stressor(s) | Upstream effect (decreased AR activation) | Downstream effect (decreased male AGD)
Flutamide | AR antagonism in in vitro assay receptor binding and transactivation assays | Decreased male AGD after prenatal exposure in studies in rat
Procymidone | AR antagonism in in vitro assay receptor binding and transactivation assays | Decreased male AGD after prenatal exposure in studies in rat
Vinclozolin | AR antagonism in in vitro assay receptor binding and transactivation assays | Decreased male AGD after prenatal exposure in studies in rat and mouse
Finasteride | Inhibition of 5-alpha-reductase enzyme in in vitro assays | Decreased male AGD after prenatal exposure in studies in rat
DEHP | Reduced production of testosterone in fetal testis measured in ex vivo testis assays, reduced testosterone levels in testis and reduced fetal plasma or serum testosterone levels | Decreased male AGD after prenatal exposure in studies in rat
From table 3, it can be deducted that fetal exposure to substances known to decrease androgen receptor activation through antagonism of the AR (vinclozolin, procymidone, flutamide), inhibition of testosterone synthesis (DEHP) or inhibition of conversion of testosterone to DHT (finasteride), results in decreased AGD in rat and mouse male offspring.
Evidence for decreased AR activation (KE 1614) by flutamide, procymidone, vinclozolin, finasteride and DEHP
Flutamide, a pharmaceutical, binds the AR and inhibits the receptor activity, thereby acting as an AR antagonist. It has been used as an antiandrogen for treatment of prostate cancer and is used as a reference chemical for antiandrogenic activity in the AR transactivation assays in the OECD test guideline No 458 (Goldspiel & Kohler, 1990; Labrie, 1993; OECD, 2023; Simard et al., 1986).
Procymidone and vinclozolin are fungicides that have been shown to be AR antagonists. Procymidone binds to the AR and inhibits the agonist binding as shown in AR binding assays using rat prostate cytosol (Hosokawa et al., 1993) or AR transfected COS cells (Ostby et al., 1999). Procymidone also inhibits agonist activated transcription in AR reporter assays (Hass et al., 2012; Kojima et al., 2004; Orton et al., 2011; Ostby et al., 1999; Scholze et al., 2020). Vinclozolin binds to the AR and inhibits the agonist binding as shown in AR binding assays using rat epididymis cytosol (Kelce et al., 1997) or AR transfected COS-1 cells (Wong et al., 1995).
Vinclozolin also inhibits agonist activated transcription in AR reporter assays (Euling et al, 2002; Kojima et al., 2004; Molina-Molina et al., 2006; Orton et al., 2011; Scholze et al., 2020; Shimamura et al., 2002; Wong et al., 1995). Finasteride is a pharmaceutical that inhibits the 5-alpha-reductase enzyme that converts testosterone to DHT. Finasteride is used to treat benign prostatic hypertrophy (Andersson & Russel, 1990; Rittmaster & Wood, 1994; Stoner, 1990).
Prenatal exposure to DEHP in rats results in reduced production of testosterone in fetal testis measured in ex vivo testis assays, reduced testosterone levels in testis and reduced fetal plasma or serum testosterone levels (Borch et al., 2004; Borch et al., 2006; Culty et al., 2008; Hannas et al., 2011; Hannas et al., 2012; Klinefelter et al., 2012; Parks et al., 2000; Wilson et al., 2004; Wilson et al., 2007; Vo et al., 2009). Two studies don’t show an effect on testosterone levels in testis or fetal plasma testosterone levels, respectively (Andrade et al., 2006; Borch et al., 2006). The precise underlying mechanism is presently unknown.
Evidence for decreased AGD in males (KE1688) by prenatal exposure to flutamide, procymidone, vinclozolin, finasteride and DEHP
All datasets that were used for the weight of evidence assessment were judged as reliable without or with restriction. The majority of datasets assessed showed a decreased male AGD. The conclusion was that the level of confidence was strong for all five substances. The studies are summarized in table 4.
Empirical evidence for the included substances
Table 4. Empirical evidence for decreased AGD in males (KE1688) by prenatal exposure to flutamide, procymidone, vinclozolin, finasteride and DEHP. *One dose only.
>>>>>TABLE 4<<<<<
Species | Exposure window | Measurement timepoint | NOAEL (mg/kg bw/day) | LOAEL (mg/kg bw/day) | Reference
Flutamide
rat | GD12-21 | PND1 and PND100 | No | 6.25 | McIntyre et al., 2001
rat | GD16, 17, 18 or 19 | PND1 and PND100 | --* | 50 | Foster & Harris, 2005
rat | GD7-21 | PND1 | No | 0.5 | Hass et al., 2007
rat | GD6-17 + GD16-21 | GD21 | No | 3 | Goto et al., 2004
rat | GD6-PND4 | PND4 | 0.4 | 2 | Yamasaki et al., 2005
rat | GD6-PND1 | PND1 | 0.25 | 2.5 | Fussell et al., 2015
rat | GD13-20 | PND4 and PND23 | --* | 20 | Kita et al., 2016
rat | GD11-21 | PND 14, 21 and 120 | --* | 5 mg per rat | Casto et al., 2003
Procymidone
rat | GD7-PND16 | at birth, GD22-24 | No | 12.5 | Hass et al., 2012
rat | GD7-PND16 | at birth, GD22-24 | 10 | 25 | Hass et al., 2007
rabbit | GD6-28 | GD29 | 125 | No effect | Inawaka et al., 2010
rat | GD14-PND3 | PND2 | No | 25 | Ostby et al., 1999
Vinclozolin
Rat | GD16-17 + GD18-19 | PND1 | --* | 400 | Wolf et al., 2000
Rat | GD14-19 | PND1 | No | 200 | Wolf et al., 2000
Rat | GD7-21 | PND1 | 5 | 10 | Hass et al., 2007
Mouse | GD10-18 | PND1 and 7 | --* | 100 | Shimamura et al., 2002
Rat | GD4-PND3 | PND2 | No | 3.125 | Gray et al., 1994
Finasteride
rat | GD12-21 | PND1 and PND90 | No | 0.01 | Bowman et al., 2003
rat | GD7-21 | PND0 | 0.01 | 0.1 | Christiansen et al., 2009
rat | GD15-21 | PND1 | 0.0003 | 0.03 | Clark et al., 1993
rat | GD15-21 | PND22 and PND114-117 | 0.03 | 3 | Clark et al., 1993
rat | GD12-21 | PND1 and PND90 | --* | 10 | Martinez et al., 2011
Epidemiological data on DEHP
The biggest relevant epidemiological dataset was identified on associations between DEHP and AGD.
Six prospective cohort studies and one cross-sectional study on the association between maternal DEHP metabolites and length of AGD (anopenile distance (APD) and anoscrotal distance (ASD)) in boys were assessed as reliable without or with restriction. Decreased AGD (anopenile distance (APD) and/or anoscrotal distance (ASD)) was observed in three prospective cohort studies (Martino-Adrade et al., 2016; Swan et al., 2005 reviewed and updated in Swan 2008; Wenzel et al., 2018). In contrast, no significant association was observed in three other prospective cohort studies (Arbuckle et al., 2018; Henriksen et al., 2023; Jensen et al., 2016) and the cross-sectional study (Sunman et al., 2019). This inconsistency introduces a level of uncertainty regarding the overall association. Therefore, the level of confidence was judged as weak.
Dose concordance
Dose concordance is challenging to assess for this KER since in vivo AR activity is currently not possible to measure, but only can be informed indirectly by measures of upstream events.
However, some studies provide useful information that support dose concordance between the KEs.
In a publication by Borch et al., rats were exposed in utero to DEHP at GD7-21. Fetal testosterone levels in testes and serum and testosterone production in fetal testes ex vivo were investigated at GD21, whereas AGD was investigated at PND3. The LOAELs for reduced testosterone production in ex vivo fetal testes and reduced testosterone levels in fetal testes were 300 mg/kg/d, whereas the LOAEL for decreased AGD in male offspring was 750 mg/kg/d (Borch et al., 2004).
In a publication by Scholze et al, AR antagonism and decreased testosterone synthesis was quantitatively assessed (IC50) in vitro for a list of substances. In addition, internal concentrations in male fetuses and effects on AGD were measured after fetal exposure to the same substances. In utero exposure to all the substances lead to reduced AGDIndex (AGDI) in the exposed male offspring. Further, for all substances except Cyprodinil, the internal exposure levels in the fetuses leading to reduced AGD exceeded the IC50 levels observed in one or both of the in vitro assays.
Three different doses of linuron exposure were included. The medium exposure dose led to a higher level of internal exposure and a higher degree of AGDI reduction than the low dose. AGDI could not be determined in the highest dose due to maternal toxicity (Scholze et al., 2020).
Temporal concordance
Temporal concordance can only be considered from a theoretical perspective since the downstream event, decreased AGD, is usually measured at GD21, PND0 or PND1 in rats, and due to the size of the fetuses is not feasible to measure at earlier timepoints.
Considering the biology, the upstream event – decreased AR activation in vivo – is foreseen to happen minutes to hours after exposure. If a substance decreases AR activation through inhibition of the AR, the upstream event is expected to happen immediately after exposure. If a substance decreases androgen receptor activation through inhibition of testosterone synthesis, the upstream event is expected to happen minutes to hours after the exposure, though it is uncertain exactly when the change will be big enough to be measurable. On the other hand, the downstream event – decreased AGD - is a measurement of relative growth of the perineal tissue, which is expected to take days in the developing fetus.

Uncertainties and inconsistencies:
For the model substances, there were some inconsistencies in the empirical evidence, but they could be explained by differences in study designs and uncertainties in measurements, see appendix 1: 8dh20j155i_FINAL_Appendix_KER2820_For_Wiki.pdf.
Species differences in effects of phthalates (including DEHP and DBP) on fetal testes testosterone production have been observed between humans, mice and rats. In human fetal testes exposed to DEHP or DBP in vitro or ex vivo, no suppression of testosterone production is observed, which contrasts observations in rat fetal testes under similar conditions. Also in mice, testosterone production in the fetal testes is unaffected by treatment with DEHP or DBP in vitro or in utero (Sharpe, 2020).
The species differences described above are specific for some phthalates and their interference with fetal testicular testosterone production. This uncertainty should not be reflected on other antiandrogenic substances, especially not those acting through other mechanisms of action.
The association between exposure to DEHP and reduced AGD in humans is judged to be weak, which may further support a species difference between rodents and humans, but it may also reflect the large uncertainties inherent in the epidemiological studies.
Observational epidemiological studies face challenges in proving cause-effect relationships as they cannot control conditions like experimental animal and in vitro studies. Human studies can identify associations between variables but cannot offer conclusive proof of causation (Lanzoni et al., 2019). Various study designs and statistical methods are employed to strengthen evidence within the inherent limitations of observational research (Song & Chung, 2010; Olier et al., 2023). Inconsistencies in epidemiological data arise from various factors, such as different methodologies used in exposure and outcome measurement and also in statistical analyses.
These differences collectively contribute to the complexity of interpreting and weighing the evidence in epidemiological research.

Known modulating factors:
A well established modulating factor is genetic variations in the AR which decrease the function of the receptor. For example, longer CAG repeat lengths have been associated with decreased AR activation (Tut et al 1997, Chamberlain et al 1994) and a shorter AGD in adult men (Eisenberg et al., 2013). Other modulating factors being discussed in the literature is maternal age and parity (Barrett et al., 2014), but these associations are only suggestive with more studies needed to confirm the associations (Barrett et al., 2014).

Quantitative understanding:
The quantitative understanding of the linkage is low. This is a consequence of it not being possible to measure the upstream and the downstream event in the same study.

Response-response relationship:
In one study, a quantitative model was developed to predict the decrease in AGD from in vitro AR antagonism or in vitro decreased testosterone synthesis. The authors conclude that predicting the effect on AGD in vivo based on the in vitro results is only possible on a qualitative level, but the model cannot predict AGD reductions quantitatively (Scholze et al., 2020).

Time scale:
AR activation operates on a time-scale of minutes. The AR is a ligand-activated nuclear receptor and transcription factor. Upon ligand binding a conformational change and subsequent dimerization of the AR takes place within 3-6 minutes (Schaufele et al., 2005). Nuclear translocation (Nightingale et al., 2003) and promoter interactions occur within 15 minutes of ligand binding, and RNA polymerase II and coactivator recruitment are then proposed to occur transiently with cycles of approximately 90 minutes (Kang et al., 2002).
For the downstream event, the time-scale for observing a measurable effect on growth of a tissue (in this case the perineum) is closer to days and weeks depending on species. For instance, in humans, the masculinization programming window is presumed to start around GW 8, while a sexual dimorphism of the AGD can first be observed from around GWs 11-13 (Thankamony et al., 2016) and reaches its maximum 2-fold difference around GWs 17-20 (Sharpe, 2020).
It has been demonstrated that exposure to flutamide for one day (Foster & Harris, 2005) or vinclozolin for two days (Wolf et al., 2000) during the sensitive window of exposure can elicit a detectable decrease in the AGD in male rat offspring.

Feedback loops:
Not relevant for this KER.

Taxonomic applicability:
Taxonomic
Fetal masculinization including the AGD is regulated by androgens interacting with the AR in all mammals, including humans (Murashima et al., 2015; Thankamony et al., 2016), although, the size of the AGD and difference between the sexes vary between species. A large number of studies exist showing that fetal exposure to anti-androgens causes shortened AGD in male rats and mice (Schwartz et al., 2019, see also Table 2). Some epidemiological studies find associations between exposure to anti-androgenic compounds and shorter AGD in boys (Thankamony et al., 2016). However, the associations are not very clear and confidence in the data is limited by conflicting results, possibly due to differences in study design and methods for exposure measurements and analyses. Nevertheless, the KER is considered applicable to humans, based on current understanding of the role of AR activation in fetal masculinization.
Life stage
Programming of the AGD occurs during the masculinization programming window in fetal life. This takes place in rats around embryonic days 15.5-19.5 (GD16-20) and likely gestation weeks 8-14 in humans (Welsh et al., 2008). It should be mentioned that though AGD is believed to be relatively stable throughout life, it can be responsive to postnatal changes in androgen levels (Schwartz et al., 2019).
Sex
Data presented in this KER support that disruption of androgen action during fetal life can lead to a short AGD in male offspring. While exposure to chemicals during fetal life can also shorten female AGD, the biological significance and the mechanism driving the effect is unknown (Schwartz et al., 2019).

References:
Amato, Ciro M., Humphrey H-C. Yao, and Fei Zhao. “One Tool for Many Jobs: Divergent and Conserved Actions of Androgen Signaling in Male Internal Reproductive Tract and External Genitalia.” Frontiers in Endocrinology 13 (2022). https://www.frontiersin.org/articles/10.3389/fendo.2022.910964.
Andersson, S, and D W Russell. “Structural and Biochemical Properties of Cloned and Expressed Human and Rat Steroid 5 Alpha-Reductases.” Proceedings of the National Academy of Sciences 87, no. 10 (May 1990): 3640–44. https://doi.org/10.1073/pnas.87.10.3640.